Hemoglobin subunit mu (gene HBM, UniProt Q6B0K9, HMDBP08653, locus 16p13.3); also called Hemoglobin mu chain, Mu-globin

Organism: Homo sapiens
General function: Involved in iron ion binding
Domains: Globin (PF00042)

Associated metabolites:
Heme

Gene Ontology:
Component: macromolecular complex; protein complex; hemoglobin complex
Function: ion binding; cation binding; metal ion binding; binding; transition metal ion binding; iron ion binding; heme binding; oxygen binding
Process: establishment of localization; transport; gas transport; oxygen transport

References:
PMID 15489334, PMID 16728641, PMID 15855277